Tivozanib Drug Metabolism (SMP0130851, PW132519)

Organism: Homo sapiens
Category: Metabolite Pathway / Metabolic

Description
Tivozanib is a drug that is not metabolized by the human body as determined by current research and biotransformer analysis. Tivozanib passes through the liver and is then excreted from the body mainly through the kidney.

Proteins
Solute carrier organic anion transporter family member 1B1 (SLCO1B1, Q9Y6L6)

Compounds and other labels in the diagram
Liver

References
PMID 29126136, PMID 10358072, PMID 10601278, PMID 10644574